A biochemical reaction

[Equation]
4-Chlorophenylacetate + Oxygen + NADH + H+ <=> 3,4-Dihydroxyphenylacetate + Hydrochloric acid + NAD+

[Compounds]
* NAD+ (C00003, C21H28N7O14P2)
* NADH (C00004, C21H29N7O14P2)
* Oxygen (C00007, O2)
* H+ (C00080, H)
* 3,4-Dihydroxyphenylacetate (C01161, C8H8O4)
* Hydrochloric acid (C01327, HCl)
* 4-Chlorophenylacetate (C03077, C8H7ClO2)

[Substrate-product pairs]
* NAD+ / NADH (RC00001)
* 3,4-Dihydroxyphenylacetate / 4-Chlorophenylacetate (RC00901)

[Pathways]
* Tyrosine metabolism (map00350)
* Microbial metabolism in diverse environments (map01120)

Name of this reaction: 4-chlorophenylacetate,NADH:oxygen oxidoreductase (3,4-hydroxylating, dechlorinating)
KEGG reaction R03306

[Enzymes]
* 4-chlorophenylacetate 3,4-dioxygenase (EC 1.14.12.9)

[Cross-references]
* RHEA: 14692
